polyglutamine
Mus musculus, Comparative Toxicogenomics Database, MeSH C097188

Polyglutamine affects the localization of protein:
- Atf5 (PMID 28861715)

Polyglutamine results in increased expression of protein modified form:
- Casp3 (PMID 28861715)

Interactions in context:
- ATF5 protein inhibits the reaction [polyglutamine results in increased expression of CASP3 protein modified form] (PMID 28861715)
- [polyglutamine affects the localization of ATF5 protein] which results in decreased expression of MCL1 protein (PMID 28861715)

Effects on cell and tissue processes:
- ATF5 protein inhibits the reaction [polyglutamine results in increased apoptotic nuclear changes], in Neural Stem Cells, Cell Line, Tumor (PMID 28861715)
- polyglutamine results in increased apoptotic nuclear changes, in Neural Stem Cells, Cell Line, Tumor (PMID 28861715)
- polyglutamine results in increased inclusion body assembly, in Cerebral Cortex (PMID 28861715)
- polyglutamine results in increased inclusion body assembly, in Corpus Striatum (PMID 28861715)
- polyglutamine results in increased inclusion body assembly, in Neural Stem Cells, Cell Line, Tumor (PMID 28861715)
- [polyglutamine results in increased inclusion body assembly] which affects the localization of ATF5 protein, in Cerebral Cortex, Neurons, Intranuclear Inclusion Bodies (PMID 28861715)
- [polyglutamine results in increased inclusion body assembly] which affects the localization of ATF5 protein, in Corpus Striatum, Neurons, Intranuclear Inclusion Bodies (PMID 28861715)
